# 5-Nitrosalicylate
KEGG compound C19789
Also called: 2-Hydroxy-5-nitrobenzoate

## Properties
Formula: C7H5NO5
Exact mass: 183.0168
Mol weight: 183.12

## Reactions
5-Nitroanthranilate + H2O <=> 5-Nitrosalicylate + Ammonia (R09661, EC 3.5.99.8)
5-Nitrosalicylate + Oxygen <=> 2-Oxo-3-(5-oxofuran-2-ylidene)propanoate + Nitrite (R10109, EC 1.13.11.64)
5-Nitrosalicylate + Oxygen <=> 4-Nitro-6-oxohepta-2,4-dienedioate (R10110, EC 1.13.11.64)

## Cross-references
CAS: 96-97-9
PubChem: 135626256
PDB-CCD: 6R7[PDBj]
